SynGO synapse annotation of Arpc5
GO-CAM causal activity model. Organism: Rattus norvegicus.
Rationale: Figure 1: overexpression of mEOS2-ArpC5A (ArpC5 component of the Arp2/3 complex) in dissociated hippocampal neurons followed by super-resolution imaging showed localization to dendritic spine heads.. Experimental description: "mEOS2-Abi1, mEOS2-Nap1, mEOS2-ArpC5A, mEOS2-CAAX, mEOS2-IRSp53, mEOS2-Rac1, mEOS2-Rac1-Q61L, mEOS2-Rac1-T17N and mEOS2-VASP were generated by PCR of the coding DNA sequence of the corresponding protein and inserted in the pcDNAm-FRT-PC-mESO2 blue at the FseI/AscI site. GFP-ArpC5A and GFP-Abi1 were generated by PCR of the coding DNA sequence of the corresponding protein and inserted in the pcDNAm-FRT-PC-GFP blue at the FseI/AscI site. The human FMNL2-mEOS2 construct was generated by replacing the GFP of the FMNL2-GFP (pEGFP-N1) (Block et al, 2012) by mEOS2 at the AgeI/NotI sites, and mEOS2 fragment was obtained by PCR on PrSet-A mEOS2 (Addgene)." Species used for mEOS2-ArpC5A construct is not mentioned, but sequence homology between ARPC5_RAT and ARPC5_HUMAN is 100% anyway
Gene products: Arpc5

Annotated activities:
1. activity of Arpc5 [PMID 25293574]
   occurs in: postsynaptic density (part of glutamatergic synapse (part of hippocampal formation)) [PMID 25293574]